KLF6: innate immunity interactions
Curated in InnateDB. Organism: Homo sapiens.

- CDH1 physically interacts with KLF6 (physical interaction; CDH1 dna). chromatin immunoprecipitation assays, epithelial cell, cervical cancer cell line, PMID 16702959
- KLF6 interacts with CCL2 (physical association; CCL2 dna). chromatin immunoprecipitation assay, epithelial cell, colorectal cancer cell line, PMID 24634218
- KLF6 interacts with CXCL2 (physical association; CXCL2 dna). chromatin immunoprecipitation assay, epithelial cell, colorectal cancer cell line, PMID 24634218
- KLF6 interacts with IL8 (physical association; IL8 dna). chromatin immunoprecipitation assay, epithelial cell, colorectal cancer cell line, PMID 24634218
- KLF6 interacts with NFKBIA (physical association; NFKBIA dna). chromatin immunoprecipitation assay, epithelial cell, colorectal cancer cell line, PMID 24634218
- KLF6 interacts with PPARA (physical association; PPARA dna). chromatin immunoprecipitation assay, hepatocyte, hepatoma cell line, PMID 25686501
- KLF6 interacts with PPARD (physical association; PPARD dna). chromatin immunoprecipitation assay, hepatocyte, hepatoma cell line, PMID 25686501
- KLF6 interacts with PPARG (physical association). chromatin immunoprecipitation assay, hepatocyte, hepatoma cell line, PMID 25686501
- KLF6 interacts with RELA (physical association). anti bait coimmunoprecipitation, epithelial cell, embryonic kidney cell line, PMID 24634218
- NOS2 interacts with KLF6 (physical association; NOS2 dna). unspecified method, PMID 18053161; chromatin immunoprecipitation assay, T cell, T-lymphocyte cell line, PMID 12590140